# Homocystinuria-Megaloblastic Anemia Due to Defect in Cobalamin Metabolism, cblG Complementation Type (SMP0000570, PW000546)

Organism: Homo sapiens
Category: Metabolite Pathway / Disease

## Description
Homocystinuria-megaloblastic anemia due to defect in cobalamin metabolism, cblG complementation type, also known as methionine synthase deficiency or methylcobalamin deficiency, cblG type, is a rare inborn error of metabolism (IEM) and autosomal recessive disorder of the methionine metabolim pathway. It is caused by a mutation in the MTR gene which encodes the enzyme methionine synthase. This enzyme is responsible for forming L-methionine and tetrahydrofolic acid from homocysteine and 5-methyltetrahydrofolic acid. When the enzyme is mutated, this leads to lower amounts of L-methionine in the cell, as well as increased levels of homocysteine. Methionine synthase deficiency is characterized by an increase in homocysteine levels in the body and excreted in the urine, as well as decreased levels of methionine in the blood. Symptoms include megaloblastic anemia, and can also include developmental delays, seisures and kidney failure. Treatment with vitamin B12, as well as folates and betaine is effective. It is estimated that methionine synthase deficiency affects less than 1 in 1,000,000 individuals.

## Steps
1. S-Adenosylmethionine => Carbon dioxide + S-Adenosylmethioninamine; enzyme: S-adenosylmethionine decarboxylase proenzyme (AMD1); EC 4.1.1.50; in Cytosol
2. S-Adenosylmethioninamine + Putrescine => 5'-Methylthioadenosine + Spermidine; enzyme: Spermidine synthase (SRM); EC 2.5.1.16; in Cytosol
3. Phosphate + 5'-Methylthioadenosine => 5-Methylthioribose 1-phosphate + L-Methionine; enzyme: S-methyl-5'-thioadenosine phosphorylase (MTAP); EC 2.4.2.28; in Cytosol
4. L-Methionine + oxidized thioredoxin => Methionine sulfoxide + reduced thioredoxin; enzyme: Methionine-R-sulfoxide reductase B2, mitochondrial (MSRB2); EC 1.8.4.-; in Mitochondrion
5. tRNA(Met) + Adenosine triphosphate + L-Methionine => Adenosine monophosphate + Pyrophosphate + L-Methionyl-tRNA(Met); enzyme: Methionine--tRNA ligase, cytoplasmic (MARS1); EC 6.1.1.10; in Cytosol
6. L-Methionyl-tRNA(Met) + 10-Formyltetrahydrofolate => Tetrahydrofolic acid + N-formylmethionyl-tRNA(fMet); in Cytosol
7. Tetrahydrofolic acid + L-Serine => Glycine + 5,10-Methylene-THF + Water; enzyme: Serine hydroxymethyltransferase, cytosolic (SHMT1); EC 2.1.2.1; in Cytosol
8. S-Adenosylmethionine + Glycine => S-Adenosylhomocysteine + Sarcosine; enzyme: DNA (cytosine-5)-methyltransferase 1 (DNMT1); EC 2.1.1.37; in Nucleus
9. NADH + 5,10-Methylene-THF => NAD + 5-Methyltetrahydrofolic acid; enzyme: Methylenetetrahydrofolate reductase (MTHFR); EC 1.5.1.20; in Cytosol
10. L-Methionine + oxidized thioredoxin => Methionine sulfoxide + reduced thioredoxin; enzyme: Methionine-R-sulfoxide reductase B3 (MSRB3); EC 1.8.4.-; in Mitochondrion
11. Oxygen + L-Methionine + Water => 2-Oxo-4-methylthiobutanoic acid + Ammonia + Hydrogen peroxide; enzyme: L-amino-acid oxidase (IL4I1); EC 1.4.3.2; in Cytosol
12. Adenosine triphosphate + L-Methionine + Water => Phosphate + Pyrophosphate + S-Adenosylmethionine; enzyme: S-adenosylmethionine synthase (MAT2B, MAT2A); EC 2.5.1.6; in Cytosol
13. L-Homoserine + L-Serine => L-Cystathionine + Water; enzyme: Cystathionine beta-synthase (CBS); EC 4.2.1.22; in Cytosol
14. L-Cystathionine => Homocysteine; enzyme: Betaine--homocysteine S-methyltransferase 1 (BHMT); EC 2.1.1.5; in Cytosol
15. L-Serine + Homocysteine => Water + L-Cystathionine; enzyme: Cystathionine beta-synthase (CBS); EC 4.2.1.22; in Cytosol
16. L-Cystathionine + Water => L-Cysteine + 2-Ketobutyric acid; enzyme: Cystathionine gamma-lyase (CTH); EC 4.4.1.1; in Cytosol
17. 5-Methyltetrahydrofolic acid + Homocysteine => Tetrahydrofolic acid + L-Methionine; in Cytosol
18. Choline + Acceptor => Reduced acceptor + Betaine; enzyme: Choline dehydrogenase, mitochondrial (CHDH); EC 1.1.99.1; in Mitochondrion
19. Betaine + Homocysteine => Dimethylglycine + L-Methionine; enzyme: Betaine--homocysteine S-methyltransferase 1 (BHMT); EC 2.1.1.5; in Cytosol
20. S-Adenosylhomocysteine + Water => Adenosine + Homocysteine; in Cytosol

## Linked pathways
Sulfate/Sulfite Metabolism (SMP0000041) via Homocysteine; Glycine and Serine Metabolism (SMP0000004) via L-Homoserine; Cysteine Metabolism (SMP0000013) via L-Cysteine

## Proteins
S-methyl-5'-thioadenosine phosphorylase (MTAP, Q13126); S-adenosylmethionine synthase isoform type-2 (MAT2A, P31153); Methionine--tRNA ligase, cytoplasmic (MARS1, P56192); Spermidine synthase (SRM, P19623); Cystathionine gamma-lyase (CTH, P32929); Betaine--homocysteine S-methyltransferase 1 (BHMT, Q93088); S-adenosylmethionine decarboxylase proenzyme (AMD1, P17707); L-amino-acid oxidase (IL4I1, Q96RQ9); Cystathionine beta-synthase (CBS, P35520); Serine hydroxymethyltransferase, cytosolic (SHMT1, P34896); DNA (cytosine-5)-methyltransferase 1 (DNMT1, P26358); Methionine adenosyltransferase 2 subunit beta (MAT2B, Q9NZL9); Methylenetetrahydrofolate reductase (MTHFR, P42898); Choline dehydrogenase, mitochondrial (CHDH, Q8NE62); Methionine-R-sulfoxide reductase B3 (MSRB3, Q8IXL7); Methionine-R-sulfoxide reductase B2, mitochondrial (MSRB2, Q9Y3D2)

## Metabolites
10-Formyltetrahydrofolate; 2-Ketobutyric acid; 2-Oxo-4-methylthiobutanoic acid; 5'-Methylthioadenosine; 5,10-Methylene-THF; 5-Methyltetrahydrofolic acid; 5-Methylthioribose 1-phosphate; Acceptor; Adenosine; Adenosine monophosphate; Adenosine triphosphate; Ammonia; Carbon dioxide; Choline; Dimethylglycine; Glycine; Homocysteine; Hydrogen peroxide; L-Cystathionine; L-Cysteine; L-Homoserine; L-Methionine; L-Serine; Methionine sulfoxide; NAD; NADH; Oxygen; Phosphate; Putrescine; Pyrophosphate; Reduced acceptor; S-Adenosylhomocysteine; S-Adenosylmethioninamine; S-Adenosylmethionine; Sarcosine; Spermidine; Tetrahydrofolic acid; Water; oxidized thioredoxin; reduced thioredoxin; Betaine

## References
PMID 2688421, PMID 8505317, PMID 9056951, PMID 14702039, PMID 9680386, PMID 8826441, PMID 8940272, PMID 8968737, PMID 8968735, PMID 9013615, PMID 12574942, PMID 1339280, PMID 9790750